Organism: Rattus norvegicus
Source: CORUM
Purification: coimmunoprecipitation
Reference: PMID 11160393

Subunits (3):
- Grin1 (glutamate ionotropic receptor NMDA type subunit 1): Glutamate receptor ionotropic, NMDA 1
- Grin2a (glutamate ionotropic receptor NMDA type subunit 2A): Glutamate receptor ionotropic, NMDA 2A
- Grin3a (glutamate ionotropic receptor NMDA type subunit 3A): Glutamate receptor ionotropic, NMDA 3A

Complex: NMDA receptor complex
Glutamate receptors of the NMDA subtype are involved in anumber of physiological and pathological processes in the brain,including synaptic plasticity, refinement of synaptic connectionsduring development, and excitotoxicity.Heteromeric combinations of NR1 and NR2 subunits arecharacterized by a high relative Ca21 permeability.NR3A associates independently with both NR1-1a and NR2A inthe endoplasmic reticulum, but only heteromeric complexescontaining the NR1-1a NMDA receptor subunit are targeted tothe plasma membrane.
Functions: intracellular protein transport; protein targeting; protein complex assembly; plasma membrane; endoplasmic reticulum
